Trim25: innate immunity interactions
Curated in InnateDB. Organism: Mus musculus.

- Complex of 291 interactors (physical association; G3bp1 rna, Mug1 rna, Sepsecs rna, Kif24 rna, Rtn3 rna, Tmem210 rna, Bpifb5 rna, Bcas1 rna, Mamld1 rna, 4933411K16Rik rna, Mfge8 rna, Tead3 rna, Cope rna, P4htm rna, Dnttip1 rna, Rab11fip2 rna, Dnajc10 rna, Src rna, Fbxo28 rna, Fstl4 rna, Mrpl15 rna, Zc3h10 rna, Mob3b rna, Mt4 rna, Bdkrb1 rna, Hmox1 rna, 6030452D12Rik rna, Ubr3 rna, Ikbke rna, Ctnna1 rna, Dcaf7 rna, Kndc1 rna, Camk1g rna, Dcaf5 rna, Hira rna, Ranbp2 rna, Kpnb1 rna, Mink1 rna, BC025446 rna, 1700019G17Rik rna, Ddx17 rna, Taar9 rna, Pgf rna, Mapk8ip2 rna, Rps2 rna, Slc25a4 rna, Chid1 rna, Slc25a1 rna, Pycrl rna, Tmprss3 rna, Gm6460 rna, Draxin rna, Tnxb rna, Fus rna, Rangap1 rna, Stk17b rna, Gtpbp6 rna, Fgfr4 rna, Miox rna, 2310061C15Rik rna, Tnrc6c rna, Nlrc5 rna, Epn1 rna, Dlst rna, Neu1 rna, Asb13 rna, Rere rna, Luc7l2 rna, Srsf1 rna, Ccnc rna, Ebf4 rna, Chd4 rna, Mknk2 rna, Hadh rna, Scarf2 rna, 2310036O22Rik rna, Acsf2 rna, Cxcr4 rna, Ddi2 rna, Mtch2 rna, Zfp692 rna, Ifngr2 rna, March6 rna, Rundc3a rna, Snhg3 rna, Kpna2 rna, Sox15 rna, BC005537 rna, Hdac10 rna, Pcsk7 rna, Npm3 rna, Pfkl rna, Gabarap rna, Serpina10 rna, Ddx51 rna, Sdk2 rna, Csnk1g2 rna, Pi4ka rna, Rnf115 rna, Sumo3 rna, Gnpat rna, Masp2 rna, Tbrg4 rna, Vamp2 rna, Sdf2l1 rna, Alg9 rna, Cth rna, Parvg rna, Tssk5 rna, Sh3rf1 rna, Zranb2 rna, Sec24c rna, Recql5 rna, Psmd6 rna, Parl rna, Rsl24d1 rna, Rnf5 rna, Mdn1 rna, Rab4b rna, Rexo1 rna, Thumpd3 rna, Atp13a2 rna, Pou2af1 rna, Timm23 rna, Chd3 rna, Tmbim6 rna, Ifrd2 rna, Srsf5 rna, Gnas rna, Smg5 rna, Hnrnpab rna, Mal rna, Pex19 rna, Srpr rna, Rnf4 rna, Olfr1163 rna, Traf2 rna, Bap1 rna, Aspa rna, Shisa5 rna, Acaca rna, Ddx50 rna, Olfr684 rna, Rbx1 rna, Coq6 rna, Dtnb rna, Eif4g1 rna, Morc2a rna, Opn5 rna, Anapc2 rna, Lrrc33 rna, Rabggtb rna, Pdia6 rna, Tcf3 rna, Glt8d1 rna, Wdr61 rna, Inhbb rna, Adnp2 rna, Ilf3 rna, Ubp1 rna, Ranbp3 rna, R3hdm1 rna, Mcm7 rna, Xrn2 rna, Hiat1 rna, Mcm4 rna, Pa2g4 rna, P2rx4 rna, Dand5 rna, Slc29a1 rna, Elovl1 rna, Ccna2 rna, Rbm38 rna, Dtymk rna, Appbp2 rna, ORF61 rna, Mef2d rna, Mkrn1 rna, Tkt rna, Ddx49 rna, Dgkz rna, Amy1 rna, Nat10 rna, Ankzf1 rna, Cabin1 rna, Ptp4a2 rna, Lactb2 rna, Pml rna, Imp3 rna, Polr2d rna, Bst2 rna, Emd rna, 2010204K13Rik rna, D4Wsu53e rna, Lrrc71 rna, Rcl1 rna, Arhgap23 rna, Ahcy rna, Bhlhe40 rna, Cyb5r1 rna, Bag3 rna, Ivns1abp rna, Lphn1 rna, Ak2 rna, Spcs3 rna, Tug1 rna, Nedd8 rna, B4galt1 rna, Pitpnm2 rna, 2410001C21Rik rna, Actc1 rna, Rasal1 rna, Rnf123 rna, TDPOZ1 rna, 1300001I01Rik rna, Xrcc6bp1 rna, Rer1 rna, Cyb5b rna, Pcnp rna, Stmn1 rna, Nup62 rna, Gna11 rna, Ncapd2 rna, Dpp7 rna, Vipas39 rna, Arfgap1 rna, Cd72 rna, Mll2 rna, Klhdc2 rna, Mll3 rna, Rmnd1 rna, 2810008D09Rik rna, Wdr77 rna, Slc35c2 rna, Tlk2 rna, Pdcd6 rna, Irf3 rna, Rgl2 rna, Rrnad1 rna, Clk1 rna, BC005624 rna, Zcchc17 rna, Fermt3 rna, Dync1li1 rna, Ing4 rna, Ace rna, Mettl22 rna, Tef rna, Dnaja3 rna, Pafah1b3 rna, Pdcd11 rna, Atp2a1 rna, Sall1 rna, Ctsa rna, Atg4d rna, Rbm6 rna, Slc25a12 rna, Psmb7 rna, Dctn2 rna, Ino80 rna, Chtop rna, Fbxl3 rna, Bmi1 rna, Csnk1d rna, Arl1 rna, Clcn4-2 rna, Tuba3a rna, Oxct1 rna, Trim25 rna, Tbc1d23 rna, Pnp rna, Mbtd1 rna, Trim11 rna, Akt3 rna, Kif1c rna, Prpsap1 rna, Smap2 rna, Larp1 rna, Olfr456 rna, Supt4h1 rna, Spata2 rna, Uhrf1bp1l rna, Sae1 rna). rna immunoprecipitation, B cell, spleen, PMID 23553835
- Usf1 physically interacts with Trim25 (physical interaction; Trim25 dna). electrophoretic mobility supershift assay, breast cancer cell line, PMID 9714786